# thiamine pyridinylase
KEGG ortholog K10811
EC: 2.5.1.2

Reactions catalysed:
- Thiamine + Pyridine <=> Heteropyrithiamine + 5-(2-Hydroxyethyl)-4-methylthiazole (R02863)

Pathways:
- Thiamine metabolism (map00730)
- Metabolic pathways (map01100)

Functional classification:
- Enzymes > 2. Transferases > 2.5  Transferring alkyl or aryl groups, other than methyl groups > 2.5.1  Transferring alkyl or aryl groups, other than methyl groups (only sub-subclass identified to date) > 2.5.1.2  thiamine pyridinylase

Cross-references:
- GO: 0050332
